# raffinose/stachyose/melibiose transport system permease protein
KEGG ortholog K10119
Symbol: msmG

[Pathways]
  ABC transporters (map02010)

[Functional classification]
  KEGG Orthology (KO) > Brite Hierarchies > Protein families: signaling and cellular processes > Transporters
  Transporters > ABC transporters, prokaryotic type > Saccharide, polyol, and lipid transporters > Raffinose/stachyose/melibiose transporter

[Genes in model organisms]
  Bacillus subtilis subsp. subtilis 168: amyC, frlM

[Cross-references]
  COG: COG0395
  TC: 3.A.1.1.28 3.A.1.1.53

[References]
  Schneider E. ABC transporters catalyzing carbohydrate uptake. Res Microbiol 152:303-10 (2001) doi:10.1016/S0923-2508(01)01201-3
  Russell RR et al. A binding protein-dependent transport system in Streptococcus mutans responsible for multiple sugar metabolism. J Biol Chem 267:4631-7 (1992) PMID:1537846
  Rosenow C et al. Regulation of the alpha-galactosidase activity in Streptococcus pneumoniae: characterization of the raffinose utilization system. Genome Res 9:1189-97 (1999) doi:10.1101/gr.9.12.1189
  Webb AJ et al. Two closely related ABC transporters in Streptococcus mutans are involved in disaccharide and/or oligosaccharide uptake. J Bacteriol 190:168-78 (2008) doi:10.1128/JB.01509-07
